Pathway: L-arginine biosynthesis
Organism: Gluconacetobacter diazotrophicus (strain ATCC 49037 / DSM 5601 / CCUG 37298 / CIP 103539 / LMG 7603 / PAl5)

Class: Amino-acid biosynthesis

Sub-pathway: L-arginine from L-ornithine and carbamoyl phosphate
Step 2 of 3: Argininosuccinate synthase, gene argG (GDI1857), UniProt A9HIQ4, EC 6.3.4.5
  L-citrulline + L-aspartate + ATP = 2-(N(omega)-L-arginino)succinate + AMP + diphosphate + H(+) [RHEA:10932]
  Location: Cytoplasm
  Evidence for the pathway: by sequence model
Step 3 of 3: Argininosuccinate lyase, gene argH (GDI2969), UniProt A9HRH6, EC 4.3.2.1
  2-(N(omega)-L-arginino)succinate = fumarate + L-arginine [RHEA:24020]
  Location: Cytoplasm
  Evidence for the pathway: by sequence model

Sub-pathway: N(2)-acetyl-L-ornithine from L-glutamate
Step 2 of 4: Acetylglutamate kinase, gene argB (GDI2133), UniProt A9HKR8, EC 2.7.2.8
  N-acetyl-L-glutamate + ATP = N-acetyl-L-glutamyl 5-phosphate + ADP [RHEA:14629]
  Location: Cytoplasm
  Evidence for the pathway: by sequence model
